Equation: progesterone + reduced [NADPH--hemoprotein reductase] + O2 = 17alpha-hydroxyprogesterone + oxidized [NADPH--hemoprotein reductase] + H2O + H(+)
Left side:
- progesterone: CHEBI:17026; formula C21H30O2, charge 0; SMILES CC(=O)[C@H]1CC[C@H]2[C@@H]3CCC4=CC(=O)CC[C@]4(C)[C@H]3CC[C@]12C
- reduced [NADPH--hemoprotein reductase]: GENERIC:11964; reactive part FMNH2 (CHEBI:57618)
- O2 [dioxygen]: CHEBI:15379; formula O2, charge 0; SMILES O=O
Right side:
- 17alpha-hydroxyprogesterone [17α-hydroxyprogesterone]: CHEBI:17252; formula C21H30O3, charge 0; SMILES CC(=O)[C@@]1(O)CC[C@H]2[C@@H]3CCC4=CC(=O)CC[C@]4(C)[C@H]3CC[C@@]21C
- oxidized [NADPH--hemoprotein reductase]: GENERIC:11965; reactive part FMN (CHEBI:58210)
- H2O [water]: CHEBI:15377; formula H2O, charge 0; SMILES O
- H(+) [hydron]: CHEBI:15378; formula H, charge 1; SMILES [H+]
Reaction SMILES (left to right): [H][C@@]12CCC3=CC(=O)CC[C@]3(C)[C@@]1([H])CC[C@]1(C)[C@@H](C(C)=O)CC[C@@]21[H].CC1=C(C)C=C2C(=C1)NC1=C(NC(=O)NC1=O)N2C[C@H](O)[C@H](O)[C@H](O)COP(=O)([O-])[O-].O=O>>[H][C@@]12CCC3=CC(=O)CC[C@]3(C)[C@@]1([H])CC[C@@]1(C)[C@@]2([H])CC[C@]1(O)C(C)=O.CC1=C(C)C=C2C(=C1)/N=C1/C(=O)[N-]C(=O)N=C1N2C[C@H](O)[C@H](O)[C@H](O)COP(=O)([O-])[O-].[H]O[H].[H+]
Status: approved, chemically balanced.
Specific form of: a C21-steroid + reduced [NADPH--hemoprotein reductase] + O2 = a 17alpha-hydroxy-C21-steroid + oxidized [NADPH--hemoprotein reductase] + H2O + H(+) (RHEA:65760)

Enzymes curated in Swiss-Prot (20 proteins, 18 organisms):
- Homo sapiens (Human): CYP17A1 (P05093; physiological direction left-to-right; experimental; PMID:25301938, PMID:36640554, PMID:9452426); CYP46A1 (Q9Y6A2; physiological direction left-to-right; experimental; PMID:14640697)
- Mus musculus (Mouse): Cyp17a1 (P27786; physiological direction left-to-right; experimental; PMID:36640554); Cyp46a1 (Q9WVK8; physiological direction left-to-right; by similarity)
- Bison bison (American bison) (Bos bison): CYP17A1 (Q9GMC7; physiological direction left-to-right; by similarity)
- Bos taurus (Bovine): CYP17A1 (P05185; physiological direction left-to-right; by similarity)
- Capra hircus (Goat): CYP17A1 (Q9N0U7; physiological direction left-to-right; by similarity)
- Cavia porcellus (Guinea pig): CYP17A1 (Q64410; physiological direction left-to-right; by similarity)
- Equus caballus (Horse): CYP17A1 (Q95328; physiological direction left-to-right; by similarity)
- Felis catus (Cat) (Felis silvestris catus): CYP17A1 (Q9GMC8; physiological direction left-to-right; by similarity)
- Macaca fascicularis (Crab-eating macaque) (Cynomolgus monkey): CYP17A1 (Q2XVA1; physiological direction left-to-right; by similarity)
- Macaca mulatta (Rhesus macaque): CYP17A1 (Q8HYM9; physiological direction left-to-right; by similarity)
- Mesocricetus auratus (Golden hamster): CYP17A1 (P70687; physiological direction left-to-right; by similarity)
- Ovis aries (Sheep): CYP17A1 (Q29497; physiological direction left-to-right; by similarity)
- Pan troglodytes (Chimpanzee): CYP17A1 (Q8HYN1; physiological direction left-to-right; by similarity)
- Papio cynocephalus (Yellow baboon): CYP17A1 (Q8HYN0; physiological direction left-to-right; by similarity)
- Papio hamadryas ursinus (Chacma baboon): CYP17A1 (Q9GLD2; physiological direction left-to-right; by similarity)
- Peromyscus leucopus (White-footed mouse): Cyp17a1 (Q91Z85; physiological direction left-to-right; by similarity)
- Rattus norvegicus (Rat): Cyp17a1 (P11715; physiological direction left-to-right; by similarity)
- Sus scrofa (Pig): CYP17A1 (P19100; physiological direction left-to-right; by similarity)

Literature: PMID:9452426, PMID:14640697, PMID:21586563

Enzyme classification: EC 1.14.14.19, steroid 17alpha-monooxygenase
Gene Ontology function: GO:0004508 steroid 17-alpha-monooxygenase activity
Cross-references: MetaCyc RXN66-355; KEGG R02211
Rhea entry RHEA:46308.
